Necroptosis pathway
PANoptosis as a Potential Therapeutic Target in Drug-Induced Liver Injury: A Narrative Review. Xinru Zhang, et al. J Inflamm Res. 2026;19(NA). PMC12998668, F2

Necroptosis pathway. The necroptotic pathway is initiated upon activation of TNFR1 by TNFα. Activation of additional cellular receptors can also induce necroptosis, including death receptors such as Fas, Toll-like receptors such as TLR4, tumor necrosis factor-related apoptosis-inducing ligand receptors such as TRAIL-R, and interferon receptors such as IFNR. Downstream of these receptors, activated RIPK1 is recruited into a complex that includes FADD, caspase-8, and caspase-10. In the absence of caspase-8 activity, RIPK1 recruits and phosphorylates RIPK3, which leads to the formation of the necrosome. By BioRender (https://BioRender.com/n56j719)

Possible Homo sapiens genes, matched automatically to the figure's text: SPATA2, TNF, RIPK1, FAS, FADD, CYLD, CASP8, IFNR, IRF9, USP21, TLR4, ZBP1, RIPK3
